SYCE1: pathway-derived functional interactions
Reactome functional interaction network. Organism: Homo sapiens.

SYCE1 is functionally linked, without direction, to [same complex, shared input] DIDO1, FKBP6, HSPA2, RAD21, REC8, SMC1A, SMC1B, SMC3, STAG1, STAG2, STAG3, SYCE2, SYCE3, SYCP1, SYCP2, SYCP3, TEX12, UBE2I.